Complex: B(0)AT1-ACE2 heteromeric amino acid transporter complex
Organism: Homo sapiens
Complex Portal accession: CPX-8192
Also called: ACE2-SLC6A19 complex; ACE2-B0AT1 complex
Assembly: Heterotetramer

Amino acid transporter which catalyses the transmembrane electroneutral which mediates uptake of neutral amino acids into intestinal cells in a sodium-dependent manner.

Properties: Heteromeric amino acid transporters comprise a heavy subunit (SLC3 family) and a light subunit, (SLC7 family). Heavy subunits are ancillary proteins required for trafficking the holotransporter to the plasma membrane, whereas the light subunits transport amino acids and confer substrate specificity to the heterodimer. Forms a dimer of dimers Membrane transporters must undergo at least four different structural conformations for transport to occur: the outward open extracellular side, allowing the substrate to bind to the transporter; a closed conformation still facing the extracellular side (outward occluded); a closed conformation facing towards the intracellular side (inward occluded); and, finally, a conformation open towards the intracellular side (inward open) allowing the substrate to be released into the cytosol.

Gene Ontology: neutral L-amino acid transmembrane transporter activity (GO:0015175); amino acid import across plasma membrane (GO:0089718); transmembrane transporter complex (GO:1902495)

Components:
SLC6A19 (Sodium-dependent neutral amino acid transporter B(0)AT1, UniProt Q695T7), 2 copies
ACE2 (Angiotensin-converting enzyme 2, UniProt Q9BYF1), 2 copies

Rhea reactions: RHEA:26554, RHEA:63532, RHEA:63536, RHEA:63540, RHEA:63572, RHEA:63544, RHEA:63556, RHEA:63564, RHEA:63604, RHEA:63608, RHEA:63568, RHEA:63600
PDB structures: 8I92, 8I93, 6M18, 6M1D
EMDB maps: EMD-35255, EMD-35256, EMD-30040, EMD-30041
Evidence: physical interaction evidence used in manual assertion (ECO:0000353); intact:EBI-25475770
References: PMID 36593275, PMID 18424768